iCBG21FR (BioModels MODEL2102050001): G cgb00270
Organism: Corynebacterium glutamicum ATCC 13032
33 reactions and 27 genes.

reaction | equation | compartment | EC | gene rule | PMID
Adenosylhomocysteinase | H2O + S-Adenosyl-L-homocysteine <=> Adenosine + L-Homocysteine | cytosol | 3.3.1.1 | lcl_NC_006958_1_prot_WP_003858195_1_727 | -
Methionine synthase | 5-Methyltetrahydrofolate + L-Homocysteine => H+ + 5,6,7,8-Tetrahydrofolate + L-Methionine | cytosol | 2.1.1.13 | lcl_NC_006958_1_prot_WP_003856473_1_2021 or lcl_NC_006958_1_prot_WP_011014411_1_1466 | -
Methionine adenosyltransferase | ATP + H2O + L-Methionine => S-Adenosyl-L-methionine + Diphosphate + Phosphate | cytosol | 2.5.1.6 | lcl_NC_006958_1_prot_WP_003856000_1_1558 | -
S-adenosylhomocysteine nucleosidase | H2O + S-Adenosyl-L-homocysteine => Adenine + S-Ribosyl-L-homocysteine | cytosol | 3.2.2.9 | lcl_NC_006958_1_prot_WP_011015392_1_2675 | -
Aspartate-semialdehyde dehydrogenase | L-Aspartate 4-semialdehyde + Phosphate + NADP+ <=> 4-Phospho-L-aspartate + H+ + NADPH | cytosol | 1.2.1.11 | lcl_NC_006958_1_prot_WP_011013506_1_251 | -
Aspartate kinase | ATP + L-Aspartate <=> 4-Phospho-L-aspartate + ADP | cytosol | 2.7.2.4 | lcl_NC_006958_1_prot_WP_003855724_1_250 | -
CYSTGL_1 | H2O + L Cystathionine => Ammonium + L-Cysteine + 2-Oxobutanoate | cytosol | - | lcl_NC_006958_1_prot_WP_011015376_1_2659 | -
Cysteine synthase  Thiosulfate | Thiosulfate + Reduced thioredoxin + O-Acetyl-L-serine <=> Oxidized thioredoxin + L-Cysteine + Acetate + H+ + Sulfite | cytosol | 4.2.99.8, 2.5.1.47, 2.5.1.49 | lcl_NC_006958_1_prot_WP_011265967_1_2441 | -
O-succinylhomoserine lyase (L-cysteine) | O-Succinyl-L-homoserine + L-Cysteine => L-Cystathionine + H+ + Succinate | cytosol | 2.5.1.48 | lcl_NC_006958_1_prot_WP_011015127_1_2323 or lcl_NC_006958_1_prot_WP_011015376_1_2659 | -
Cystathionine g lyase | L-Cystathionine + H2O => Ammonium + L-Cysteine + 2-Oxobutanoate | cytosol | 4.4.1.1 | lcl_NC_006958_1_prot_WP_011015376_1_2659 | -
Tryptophanase  L cysteine | H2O + L-Cysteine => Pyruvate + Ammonium + Hydrogen sulfide | cytosol | 4.4.1.28, 4.4.1.1, 4.4.1.8 | lcl_NC_006958_1_prot_WP_011015376_1_2659 | -
Cysteine synthase | Hydrogen sulfide + O-Acetyl-L-serine => L-Cysteine + Acetate + H+ | cytosol | 2.5.1.47, 2.5.1.65 | lcl_NC_006958_1_prot_WP_011265967_1_2441 | -
Cysteine synthase | Hydrogen sulfide + O-Acetyl-L-serine => L-Cysteine + Acetate + H+ | cytosol | 2.5.1.47, 2.5.1.65 | lcl_NC_006958_1_prot_WP_011265967_1_2441 | -
O-succinylhomoserine lyase (H2S) | Hydrogen sulfide + O-Succinyl-L-homoserine => H+ + L-Homocysteine + Succinate | cytosol | 2.5.1.48, 2.5.1.- | lcl_NC_006958_1_prot_WP_011015376_1_2659 | -
L-lactate dehydrogenase | NADH + Pyruvate + H+ => L-Lactate + NAD+ | cytosol | 1.1.1.27 | lcl_NC_006958_1_prot_WP_011015483_1_2780 | -
Cystathionine b-lyase | L-Cystathionine + H2O => Pyruvate + Ammonium + L-Homocysteine | cytosol | 4.4.1.8 | lcl_NC_006958_1_prot_WP_003854667_1_631 or lcl_NC_006958_1_prot_WP_011015029_1_2192 | -
HSDx | NADH + L-Aspartate 4-semialdehyde + H+ => L-Homoserine + NAD+ | cytosol | - | lcl_NC_006958_1_prot_WP_003854900_1_1147 | -
Homoserine O trans acetylase | L-Homoserine + Acetyl-CoA <=> O Acetyl L homoserine + CoA | cytosol | 2.3.1.31 | lcl_NC_006958_1_prot_WP_003862382_1_815 or lcl_NC_006958_1_prot_WP_011013793_1_630 | -
Homoserine dehydrogenase (NADPH) | L-Aspartate 4-semialdehyde + NADPH + H+ => L-Homoserine + NADP+ | cytosol | 1.1.1.3 | lcl_NC_006958_1_prot_WP_003854900_1_1147 | -
Malate dehydrogenase | L-Malate + NAD+ <=> NADH + Oxaloacetate + H+ | cytosol | 1.1.1.299, 1.1.1.37 | lcl_NC_006958_1_prot_WP_011013798_1_638 or lcl_NC_006958_1_prot_WP_011015079_1_2263 | -
Phosphoglycerate dehydrogenase | NAD+ + 3-Phospho-D-glycerate => NADH + 3-Phosphohydroxypyruvate + H+ | cytosol | 1.1.1.95 | lcl_NC_006958_1_prot_WP_003854094_1_1246 | -
Phosphoserine transaminase | L-Glutamate + 3-Phosphohydroxypyruvate => 2-Oxoglutarate + O-Phospho-L-serine | cytosol | 2.6.1.52 | lcl_NC_006958_1_prot_WP_011013913_1_805 | -
Isoleucine transaminase | 2-Oxoglutarate + L-Isoleucine <=> L-Glutamate + (S)-3-Methyl-2-oxopentanoate | cytosol | 2.6.1.42 | lcl_NC_006958_1_prot_WP_011014956_1_2095 | -
Leucine transaminase | L-Leucine + 2-Oxoglutarate <=> L-Glutamate + 4-Methyl-2-oxopentanoate | cytosol | 2.6.1.42, 2.6.1.67, 2.6.1.6 | lcl_NC_006958_1_prot_WP_011014956_1_2095 | -
Valine transaminase | 2-Oxoglutarate + L-Valine <=> L-Glutamate + 3-Methyl-2-oxobutanoate | cytosol | 2.6.1.42, 2.6.1.6 | lcl_NC_006958_1_prot_WP_011014956_1_2095 | -
Serine O-acetyltransferase | L-Serine + Acetyl-CoA <=> O-Acetyl-L-serine + CoA | cytosol | 2.3.1.30 | lcl_NC_006958_1_prot_WP_006286028_1_2442 | -
O-acetyl-L-serine sulfhydrylase | O-Acetyl-L-serine + Thiosulfate => S-Sulfo-L-cysteine + Acetate | cytosol | 2.5.1.47 | lcl_NC_006958_1_prot_WP_011265967_1_2441 | -
D-serine deaminase | D-Serine => Pyruvate + Ammonium | cytosol | 4.3.1.18 | lcl_NC_006958_1_prot_WP_011014507_1_1599 | -
L-serine deaminase | L-Serine => Pyruvate + Ammonium | cytosol | 4.3.1.17, 4.3.1.19, 4.3.1.15 | lcl_NC_006958_1_prot_WP_011014022_1_951 or lcl_NC_006958_1_prot_WP_011014507_1_1599 | -
O succinylhomoserine lyase  elimination   reversible | O-Succinyl-L-homoserine + H2O => Ammonium + 2-Oxobutanoate + H+ + Succinate | cytosol | 4.2.99.9, 2.5.1.48, 4.3.1.- | lcl_NC_006958_1_prot_WP_011015127_1_2323 or lcl_NC_006958_1_prot_WP_011015376_1_2659 | -
Spermidine synthase | S-Adenosylmethioninamine + Putrescine => 5-Methylthioadenosine + H+ + Spermidine | cytosol | 2.5.1.16 | lcl_NC_006958_1_prot_WP_003862946_1_2576 or lcl_NC_006958_1_prot_WP_011014223_1_1201 | -
Methylthioadenosine nucleosidase | 5-Methylthioadenosine + H2O => Adenine + 5-Methylthio-D-ribose | cytosol | 3.2.2.16, 3.2.2.9 | lcl_NC_006958_1_prot_WP_011015392_1_2675 | -
L-threonine deaminase | L-Threonine => Ammonium + 2-Oxobutanoate | cytosol | 4.3.1.19 | lcl_NC_006958_1_prot_WP_003862033_1_2019 or lcl_NC_006958_1_prot_WP_011014022_1_951 or lcl_NC_006958_1_prot_WP_011014507_1_1599 | -